Text mining of the figure suggests these Homo sapiens genes: VEGFB, PGF, PRSS55, CD47, VEGFA, NOS3, KDR, VEGFC, VEGFD, SGCB

Caption: Regulation of vascular cell signaling by thrombospondin-1 and CD47. A, Angiogenic factors such as VEGF stimulate NO synthesis in endothelial cells by endothelial nitric oxide synthase (eNOS). TSP1 binding to CD47 inhibits activation of the VEGF receptor VEGFR2 and inhibits calcium-dependent activation of the VEGFR2 target eNOS. Within endothelial cells, NO activates soluble guanylate cyclase (sGC) to increase angiogenesis, and this enzyme is another target of inhibitory signaling through CD47. NO can also diffuse into underlying vascular smooth muscle where it activates sGC to cause relaxation and increase blood flow. TSP1 in the vessel wall can antagonize this signal via CD47 on vascular smooth muscle cells. NO diffusing into the vascular lumen limits platelet activation, and TSP1 signaling via CD47 blocks this signal to promote platelet aggregation. B, NO can also act on inflammatory cells to inhibit their activation. TSP1 signaling through this pathway may regulate inflammation, and additional signals through CD47 regulate recruitment and interferon-γ and ROS production.
Paper: Therapeutic Targeting of CD47 to Modulate Tissue Responses to Ischemia and Radiation. David R. Soto-Pantoja, et al. J Genet Syndr Gene Ther. ;2(2):1000105. PMC3368437, Figure 1
Pathway figure: Regulation of vascular cell signaling by thrombospondin-1 and CD47
